S-(Hercyn-2-yl)-L-cysteine S-oxide + H2O <=> 2-(Hydroxysulfanyl)hercynine + Pyruvate + Ammonia
KEGG reaction R11864

## Equation
S-(Hercyn-2-yl)-L-cysteine S-oxide + H2O <=> 2-(Hydroxysulfanyl)hercynine + Pyruvate + Ammonia

## Compounds
H2O (C00001, H2O)
Ammonia (C00014, NH3)
Pyruvate (C00022, C3H4O3)
S-(Hercyn-2-yl)-L-cysteine S-oxide (C20994, C12H21N4O5S)
2-(Hydroxysulfanyl)hercynine (C21731, C9H16N3O3S)

## Substrate-product pairs
Pyruvate / S-(Hercyn-2-yl)-L-cysteine S-oxide (RC01784)

## Enzymes
hercynylcysteine S-oxide lyase (EC 4.4.1.36)

## Comment
subsequently R11865 (overall reaction: R11023)

## Cross-references
RHEA: 52783
